geranyl diphosphate biosynthesis

Organism: Arabidopsis thaliana
Source: AraCyc 15.0

Identifier: PWY-5122
Synonyms: GPP biosynthesis
Pathway class: Polyprenyl Biosynthesis
Linked pathways: geranyl diphosphate -> trans, trans-farnesyl diphosphate biosynthesis -> monoterpene biosynthesis
Evidence: experimental
References: PMID 11069698, 10557273, 14725857

Summary:
General Information:

Geranyl pyrophosphate (GPP) is the universal precursor of the monoterpenes which are diverse compounds crucial for numerous biological actions in plants including defence against herbivores and pathogens, allelopathic interactions and pollination; they are also amongst the most important constituents of flavorings and fragrances for human consumption and can serve as therapeutic agents in human medicine (for review see [PMID 11069698]). GPP is produced by geranyl pyrophosphate synthases which catalyze the condensation of isopentenyl pyrophosphate (IPP) with dimethylallyl pyrophosphate (DMAPP) following a head-to-tail mechanism. The GPP that is used for monoterpene biosynthesis is produced in plastids and the IPP and DMAPP originate from the methylerythritol phosphate pathway I [PMID 12427975]. 

In the cytosol, GPP, derived from the mevalonate pathway, is a precursor to farnesyl diphosphate and geranylgeranyl diphosphate (see superpathway of geranylgeranyldiphosphate biosynthesis I (via mevalonate)) [PMID 12427975].

Reaction steps:
1. dimethylallyl diphosphate + isopentenyl diphosphate => geranyl diphosphate + diphosphate (EC 2.5.1.1; GPPSYN-RXN)
   enzyme: dimethylallyltranstransferase, encoded by AT3G14510.1, GGPS3 (AT3G14550.1), GGPS4 (AT2G18640.1), AT4G38460.1, GGPS2 (AT2G23800.1), AT2G18620.1, AT3G20160.1, AT3G32040.1, AT3G14530.1, GGPS6 (AT1G49530.1), AT3G29430.1, GGPS1 (AT4G36810.1); evidence: computational
   enzyme: dimethylallyltranstransferase, encoded by FPS1 (AT5G47770.1); evidence: experimental, PMID 7858223
   enzyme: dimethylallyltranstransferase, encoded by FPS2 (AT4G17190.1); evidence: experimental, PMID 8631820
   enzyme: geranylpyrophosphate synthase, encoded by GPPS (AT2G34630.2); evidence: experimental, PMID 11069698

Genes (15): AT3G14510, FPS1, GGPS3, FPS2, GGPS4, GGR, GGPS2, AT2G18620, AT3G20160, AT3G32040, GPS1, AT3G14530, GGPS6, AT3G29430, GGPS1
